Organism: Streptococcus pyogenes serotype M3 (strain ATCC BAA-595 / MGAS315)

Sub-pathway: 5-amino-1-(5-phospho-D-ribosyl)imidazole from N(2)-formyl-N(1)-(5-phospho-D-ribosyl)glycinamide
Step 2 of 2: Phosphoribosylformylglycinamidine cyclo-ligase, gene purM (SpyM3_0022), UniProt P0DD62, EC 6.3.3.1
  2-formamido-N(1)-(5-O-phospho-beta-D-ribosyl)acetamidine + ATP = 5-amino-1-(5-phospho-beta-D-ribosyl)imidazole + ADP + phosphate + H(+) [RHEA:23032]
  Location: Cytoplasm
  Evidence for the pathway: by sequence model

Sub-pathway: 5-amino-1-(5-phospho-D-ribosyl)imidazole-4-carboxamide from 5-amino-1-(5-phospho-D-ribosyl)imidazole-4-carboxylate
Step 1 of 2: Phosphoribosylaminoimidazole-succinocarboxamide synthase, gene purC (SpyM3_0019), UniProt P0DD56, EC 6.3.2.6
  5-amino-1-(5-phospho-D-ribosyl)imidazole-4-carboxylate + L-aspartate + ATP = (2S)-2-[5-amino-1-(5-phospho-beta-D-ribosyl)imidazole-4-carboxamido]succinate + ADP + phosphate + 2 H(+) [RHEA:22628]
  Evidence for the pathway: by sequence model

Sub-pathway: 5-formamido-1-(5-phospho-D-ribosyl)imidazole-4-carboxamide from 5-amino-1-(5-phospho-D-ribosyl)imidazole-4-carboxamide (10-formyl THF route)
Step 1 of 1: Bifunctional purine biosynthesis protein PurH, gene purH (SpyM3_0024), UniProt P0DD60, EC 2.1.2.3, 3.5.4.10
  (6R)-10-formyltetrahydrofolate + 5-amino-1-(5-phospho-beta-D-ribosyl)imidazole-4-carboxamide = 5-formamido-1-(5-phospho-D-ribosyl)imidazole-4-carboxamide + (6S)-5,6,7,8-tetrahydrofolate [RHEA:22192]
  IMP + H2O = 5-formamido-1-(5-phospho-D-ribosyl)imidazole-4-carboxamide [RHEA:18445]
  Evidence for the pathway: by sequence model

Sub-pathway: IMP from 5-formamido-1-(5-phospho-D-ribosyl)imidazole-4-carboxamide
Step 1 of 1: Bifunctional purine biosynthesis protein PurH, gene purH (SpyM3_0024), UniProt P0DD60, EC 2.1.2.3, 3.5.4.10
  (6R)-10-formyltetrahydrofolate + 5-amino-1-(5-phospho-beta-D-ribosyl)imidazole-4-carboxamide = 5-formamido-1-(5-phospho-D-ribosyl)imidazole-4-carboxamide + (6S)-5,6,7,8-tetrahydrofolate [RHEA:22192]
  IMP + H2O = 5-formamido-1-(5-phospho-D-ribosyl)imidazole-4-carboxamide [RHEA:18445]
  Evidence for the pathway: by sequence model

Sub-pathway: N(1)-(5-phospho-D-ribosyl)glycinamide from 5-phospho-alpha-D-ribose 1-diphosphate
Step 2 of 2: Phosphoribosylamine--glycine ligase, gene purD (SpyM3_0026), UniProt P0DD58, EC 6.3.4.13
  5-phospho-beta-D-ribosylamine + glycine + ATP = N(1)-(5-phospho-beta-D-ribosyl)glycinamide + ADP + phosphate + H(+) [RHEA:17453]
  Cofactors: Mg(2+), Mn(2+)
  Evidence for the pathway: by sequence model

Pathway: IMP biosynthesis via de novo pathway (purine metabolism) in Streptococcus pyogenes serotype M3 (strain ATCC BAA-595 / MGAS315).
